MNXR159712: MNXR88174

Reaction: diphosphate + MoaD Protein with thiocarboxylate + AMP = hydrogen sulfide + MoaD Protein with carboxylate + ATP
Not balanced or not checked.

The same reaction in each source database:
- BiGG MOEB1 (MNXR88174): AMP C10H12N5O7P + H+ + MoaD Protein with thiocarboxylate + Diphosphate = ATP C10H12N5O13P3 + Hydrogen sulfide + MoaD Protein with carboxylate
